Mutyh (MGI:MGI:1917853)
GO-CAM causal activity model. Organism: Mus musculus.

Annotated activities:
- Mutyh has DNA N-glycosylase activity [author statement supported by traceable reference: PMID 12200441]
- Mutyh acts causally upstream of or within DNA repair [author statement supported by traceable reference: PMID 12200441]
Other statements:
- Mutyh (located in mitochondrion) [high throughput direct assay: PMID 18614015]